PIK3CB (phosphatidylinositol-4,5-bisphosphate 3-kinase catalytic subunit beta)
Homo sapiens, PhosphoSitePlus kinase-substrate dataset

Notation: residue and position, then seven residues on each side, with modifiable residues in lower case

Substrates (1):
- PIK3CB (phosphatidylinositol-4,5-bisphosphate 3-kinase catalytic subunit beta): S1070 TVRKDYRs_______ (in vitro)
